Organism: Homo sapiens

Receptors in cell-cell communication lists:
1. GRIA1 (Glutamate receptor 1): listed by CellChatDB v2; Glutamate signalling; non-protein signaling; PMID 24155668, 14612154
2. GRIA2 (Glutamate receptor 2): listed by CellChatDB v2; Glutamate signalling; non-protein signaling; PMID 24155668, 14612154
3. GRIA3 (Glutamate receptor 3): listed by CellChatDB v2; Glutamate signalling; non-protein signaling; PMID 24155668, 14612154
4. GRIA4 (Glutamate receptor 4): listed by CellChatDB v2; Glutamate signalling; non-protein signaling; PMID 24155668, 14612154
5. GRIK1 (Glutamate receptor ionotropic, kainate 1): listed by CellChatDB v2; Glutamate signalling; non-protein signaling; PMID 24155668, 14612154
6. GRIK1+GRIK4: listed by CellChatDB v2; Glutamate signalling; non-protein signaling; PMID 24155668, 31776169, 32594024
7. GRIK1+GRIK5: listed by CellChatDB v2; Glutamate signalling; non-protein signaling; PMID 24155668, 31776169, 32594024
8. GRIK2 (Glutamate receptor ionotropic, kainate 2): listed by CellChatDB v2; Glutamate signalling; non-protein signaling; PMID 24155668, 14612154
9. GRIK2+GRIK4: listed by CellChatDB v2; Glutamate signalling; non-protein signaling; PMID 24155668, 31776169, 32594024
10. GRIK2+GRIK5: listed by CellChatDB v2; Glutamate signalling; non-protein signaling; PMID 24155668, 31776169, 32594024
11. GRIK3 (Glutamate receptor ionotropic, kainate 3): listed by CellChatDB v2; Glutamate signalling; non-protein signaling; PMID 24155668, 14612154
12. GRIK3+GRIK4: listed by CellChatDB v2; Glutamate signalling; non-protein signaling; PMID 24155668, 31776169, 32594024
13. GRIK3+GRIK5: listed by CellChatDB v2; Glutamate signalling; non-protein signaling; PMID 24155668, 31776169, 32594024
14. GRIN1+GRIN2A: listed by CellChatDB v2; Glutamate signalling; non-protein signaling; PMID 24155668, 31776169, 32594024
15. GRIN1+GRIN2B: listed by CellChatDB v2; Glutamate signalling; non-protein signaling; PMID 24155668, 31776169, 32594024
16. GRIN1+GRIN2C: listed by CellChatDB v2; Glutamate signalling; non-protein signaling; PMID 24155668, 31776169, 32594024
17. GRIN1+GRIN2D: listed by CellChatDB v2; Glutamate signalling; non-protein signaling; PMID 24155668, 31776169, 32594024
18. GRM1 (Metabotropic glutamate receptor 1): listed by CellChatDB v2; Glutamate signalling; non-protein signaling; PMID 24155668, 14612154
19. GRM2 (Metabotropic glutamate receptor 2): listed by CellChatDB v2; Glutamate signalling; non-protein signaling; PMID 24155668, 14612154
20. GRM3 (Metabotropic glutamate receptor 3): listed by CellChatDB v2; Glutamate signalling; non-protein signaling; PMID 24155668, 14612154
21. GRM4 (Metabotropic glutamate receptor 4): listed by CellChatDB v2; Glutamate signalling; non-protein signaling; PMID 24155668, 14612154
22. GRM5 (Metabotropic glutamate receptor 5): listed by CellChatDB v2; Glutamate signalling; non-protein signaling; PMID 24155668, 14612154
23. GRM6 (Metabotropic glutamate receptor 6): listed by CellChatDB v2; Glutamate signalling; non-protein signaling; PMID 24155668, 14612154
24. GRM7 (Metabotropic glutamate receptor 7): listed by CellChatDB v2; Glutamate signalling; non-protein signaling; PMID 24155668, 14612154
25. GRM8 (Metabotropic glutamate receptor 8): listed by CellChatDB v2; Glutamate signalling; non-protein signaling; PMID 24155668, 14612154

Ligand: SLC1A7+GLS